MNXR145152: reaction in the MetaNetX namespace

Reaction: 5,6,7,8-tetrahydromethanopterin + Coenzyme ferredoxin 420-2 (oxidized) = 7,8-dihydromethanopterin + Coenzyme ferredoxin 420-2 (reduced)
Not balanced or not checked.

The same reaction in each source database:
- BiGG H2MPTR: Coenzyme ferredoxin 420-2 (oxidized) + 5,6,7,8-tetrahydromethanopterin = Coenzyme ferredoxin 420-2 (reduced) + 7,8-dihydromethanopterin
